Equation: 3-O-[(D-ribitylphospho)2-3-N-acetyl-beta-D-galactosaminyl-(1->3)-N-acetyl-beta-D-glucosaminyl-(1->4)-O-6-phospho-alpha-D-mannosyl]-L-seryl-[protein] + UDP-alpha-D-xylose = 3-O-[beta-D-xylosyl-(1->4)-(D-ribitylphospho)2-3-N-acetyl-beta-D-galactosaminyl-(1->3)-N-acetyl-beta-D-glucosaminyl-(1->4)-O-6-phospho-alpha-D-mannosyl]-L-seryl-[protein] + UDP + H(+)
Left side:
- 3-O-[(D-ribitylphospho)2-3-N-acetyl-beta-D-galactosaminyl-(1->3)-N-acetyl-beta-D-glucosaminyl-(1->4)-O-6-phospho-alpha-D-mannosyl]-L-seryl-[protein]: GENERIC:15020; reactive part 3-O-[(D-ribitylphospho)2-3-N-acetyl-beta-D-galactosaminyl-(1->3)-N-acetyl-beta-D-glucosaminyl-(1->4)-O-6-phospho-alpha-D-mannosyl]-L-serine residue (CHEBI:142401)
- UDP-alpha-D-xylose [UDP-α-D-xylose(2−)]: CHEBI:57632; formula C14H20N2O16P2, charge -2; SMILES O=c1ccn([C@@H]2O[C@H](COP(=O)([O-])OP(=O)([O-])O[C@H]3OC[C@@H](O)[C@H](O)[C@H]3O)[C@@H](O)[C@H]2O)c(=O)[nH]1
Right side:
- 3-O-[beta-D-xylosyl-(1->4)-(D-ribitylphospho)2-3-N-acetyl-beta-D-galactosaminyl-(1->3)-N-acetyl-beta-D-glucosaminyl-(1->4)-O-6-phospho-alpha-D-mannosyl]-L-seryl-[protein]: GENERIC:15022; reactive part 3-O-[beta-D-xylosyl-(1->4)-(D-ribitylphospho)2-3-N-acetyl-beta-D-galactosaminyl-(1->3)-N-acetyl-beta-D-glucosaminyl-(1->4)-O-6-phospho-alpha-D-mannosyl]-L-serine residue (CHEBI:142404)
- UDP [UDP(3−)]: CHEBI:58223; formula C9H11N2O12P2, charge -3; SMILES O=c1ccn([C@@H]2O[C@H](COP(=O)([O-])OP(=O)([O-])[O-])[C@@H](O)[C@H]2O)c(=O)[nH]1
- H(+) [hydron]: CHEBI:15378; formula H, charge 1; SMILES [H+]
Reaction SMILES (left to right): *N[C@@H](CO[C@H]1O[C@H](COP(=O)([O-])[O-])[C@@H](O[C@@H]2O[C@H](CO)[C@@H](O)[C@H](O[C@@H]3O[C@H](CO)[C@H](O)[C@H](OP(=O)([O-])OC[C@@H](O)[C@@H](O)[C@@H](O)COP(=O)([O-])OC[C@@H](O)[C@@H](O)[C@@H](O)CO)[C@H]3NC(C)=O)[C@H]2NC(C)=O)[C@H](O)[C@@H]1O)C(*)=O.O=C1C=CN([C@@H]2O[C@H](COP(=O)([O-])OP(=O)([O-])O[C@H]3OC[C@@H](O)[C@H](O)[C@H]3O)[C@@H](O)[C@H]2O)C(=O)N1>>*N[C@@H](CO[C@H]1O[C@H](COP(=O)([O-])[O-])[C@@H](O[C@@H]2O[C@H](CO)[C@@H](O)[C@H](O[C@@H]3O[C@H](CO)[C@H](O)[C@H](OP(=O)([O-])OC[C@@H](O)[C@@H](O)[C@@H](O)COP(=O)([O-])OC[C@@H](O[C@@H]4OC[C@@H](O)[C@H](O)[C@H]4O)[C@@H](O)[C@@H](O)CO)[C@H]3NC(C)=O)[C@H]2NC(C)=O)[C@H](O)[C@@H]1O)C(*)=O.O=C1C=CN([C@@H]2O[C@H](COP(=O)([O-])OP(=O)([O-])[O-])[C@@H](O)[C@H]2O)C(=O)N1.[H+]
Status: approved, chemically balanced.

Literature: PMID:27733679

Enzyme classification: EC 2.4.2.61, alpha-dystroglycan beta1,4-xylosyltransferase
Cross-references: MetaCyc RXN-19402; KEGG R12244
Rhea entry RHEA:15365.
